# USA300HOU_0515 regulon

Organism: Staphylococcus aureus subsp. aureus USA300_TCH1516
Source: Abasy Atlas

Targets (12):
- USA300HOU_0933, endopeptidase ClpB
- Sauraur_010100014013, chaperone GroEL
- Sauraur_010100009025, chaperone DnaK
- groL (USA300HOU_2024), chaperonin GroEL
- Sauraur_010100014018, chaperone GroES
- clpP (USA300HOU_0797), endopeptidase ClpP
- USA300HOU_0515, CtsR family transcriptional regulator
- Sauraur_010100005836, S14 family endopeptidase ClpB
- Sauraur_010100001998, S14 family endopeptidase ClpP
- groS (USA300HOU_2025), co-chaperonin GroES
- dnaK (USA300HOU_1581), chaperone DnaK
- Sauraur_010100004527, CtsR family transcriptional regulator
